PathWhiz transport with no transporter recorded (Bos taurus)

PE(18:3(9Z,12Z,15Z)/20:3(8Z,11Z,14Z)): Endoplasmic Reticulum Membrane <=> Mitochondrial Inner Membrane
PS(18:3(9Z,12Z,15Z)/20:4(5Z,8Z,11Z,14Z)): Endoplasmic Reticulum Membrane => Mitochondrial Inner Membrane
PE(18:3(9Z,12Z,15Z)/20:4(5Z,8Z,11Z,14Z)): Endoplasmic Reticulum Membrane <=> Mitochondrial Inner Membrane
PS(18:3(9Z,12Z,15Z)/20:4(8Z,11Z,14Z,17Z)): Endoplasmic Reticulum Membrane => Mitochondrial Inner Membrane
PE(18:3(9Z,12Z,15Z)/20:4(8Z,11Z,14Z,17Z)): Endoplasmic Reticulum Membrane <=> Mitochondrial Inner Membrane
PS(18:3(9Z,12Z,15Z)/20:5(5Z,8Z,11Z,14Z,17Z)): Endoplasmic Reticulum Membrane => Mitochondrial Inner Membrane
PE(18:3(9Z,12Z,15Z)/20:5(5Z,8Z,11Z,14Z,17Z)): Endoplasmic Reticulum Membrane <=> Mitochondrial Inner Membrane
PS(18:3(9Z,12Z,15Z)/22:0): Endoplasmic Reticulum Membrane => Mitochondrial Inner Membrane
PE(18:3(9Z,12Z,15Z)/22:0): Endoplasmic Reticulum Membrane <=> Mitochondrial Inner Membrane
PS(18:3(9Z,12Z,15Z)/22:1(13Z)): Endoplasmic Reticulum Membrane => Mitochondrial Inner Membrane
PE(18:3(9Z,12Z,15Z)/22:1(13Z)): Endoplasmic Reticulum Membrane <=> Mitochondrial Inner Membrane
PS(18:3(9Z,12Z,15Z)/22:2(13Z,16Z)): Endoplasmic Reticulum Membrane => Mitochondrial Inner Membrane
PE(18:3(9Z,12Z,15Z)/22:2(13Z,16Z)): Endoplasmic Reticulum Membrane <=> Mitochondrial Inner Membrane
PS(18:3(9Z,12Z,15Z)/22:4(7Z,10Z,13Z,16Z)): Endoplasmic Reticulum Membrane => Mitochondrial Inner Membrane
PE(18:3(9Z,12Z,15Z)/22:4(7Z,10Z,13Z,16Z)): Endoplasmic Reticulum Membrane <=> Mitochondrial Inner Membrane
PS(18:3(9Z,12Z,15Z)/22:5(4Z,7Z,10Z,13Z,16Z)): Endoplasmic Reticulum Membrane => Mitochondrial Inner Membrane
PE(18:3(9Z,12Z,15Z)/22:5(4Z,7Z,10Z,13Z,16Z)): Endoplasmic Reticulum Membrane <=> Mitochondrial Inner Membrane
PS(18:3(9Z,12Z,15Z)/22:5(7Z,10Z,13Z,16Z,19Z)): Endoplasmic Reticulum Membrane => Mitochondrial Inner Membrane
PE(18:3(9Z,12Z,15Z)/22:5(7Z,10Z,13Z,16Z,19Z)): Endoplasmic Reticulum Membrane <=> Mitochondrial Inner Membrane
PS(18:3(9Z,12Z,15Z)/22:6(4Z,7Z,10Z,13Z,16Z,19Z)): Endoplasmic Reticulum Membrane => Mitochondrial Inner Membrane
PE(18:3(9Z,12Z,15Z)/22:6(4Z,7Z,10Z,13Z,16Z,19Z)): Endoplasmic Reticulum Membrane <=> Mitochondrial Inner Membrane
PS(18:3(9Z,12Z,15Z)/24:0): Endoplasmic Reticulum Membrane => Mitochondrial Inner Membrane
PE(18:3(9Z,12Z,15Z)/24:0): Endoplasmic Reticulum Membrane <=> Mitochondrial Inner Membrane
PS(18:3(9Z,12Z,15Z)/24:1(15Z)): Endoplasmic Reticulum Membrane => Mitochondrial Inner Membrane
PE(18:3(9Z,12Z,15Z)/24:1(15Z)): Endoplasmic Reticulum Membrane <=> Mitochondrial Inner Membrane
PS(18:4(6Z,9Z,12Z,15Z)/18:4(6Z,9Z,12Z,15Z)): Endoplasmic Reticulum Membrane => Mitochondrial Inner Membrane
PE(18:4(6Z,9Z,12Z,15Z)/18:4(6Z,9Z,12Z,15Z)): Endoplasmic Reticulum Membrane <=> Mitochondrial Inner Membrane
PS(18:4(6Z,9Z,12Z,15Z)/20:0): Endoplasmic Reticulum Membrane => Mitochondrial Inner Membrane
PE(18:4(6Z,9Z,12Z,15Z)/20:0): Endoplasmic Reticulum Membrane <=> Mitochondrial Inner Membrane
PS(18:4(6Z,9Z,12Z,15Z)/20:1(11Z)): Endoplasmic Reticulum Membrane => Mitochondrial Inner Membrane
PE(18:4(6Z,9Z,12Z,15Z)/20:1(11Z)): Endoplasmic Reticulum Membrane <=> Mitochondrial Inner Membrane
PS(18:4(6Z,9Z,12Z,15Z)/20:2(11Z,14Z)): Endoplasmic Reticulum Membrane => Mitochondrial Inner Membrane
PE(18:4(6Z,9Z,12Z,15Z)/20:2(11Z,14Z)): Endoplasmic Reticulum Membrane <=> Mitochondrial Inner Membrane
PS(18:4(6Z,9Z,12Z,15Z)/20:3(5Z,8Z,11Z)): Endoplasmic Reticulum Membrane => Mitochondrial Inner Membrane
PE(18:4(6Z,9Z,12Z,15Z)/20:3(5Z,8Z,11Z)): Endoplasmic Reticulum Membrane <=> Mitochondrial Inner Membrane
PS(18:4(6Z,9Z,12Z,15Z)/20:3(8Z,11Z,14Z)): Endoplasmic Reticulum Membrane => Mitochondrial Inner Membrane
PE(18:4(6Z,9Z,12Z,15Z)/20:3(8Z,11Z,14Z)): Endoplasmic Reticulum Membrane <=> Mitochondrial Inner Membrane
PS(18:4(6Z,9Z,12Z,15Z)/20:4(5Z,8Z,11Z,14Z)): Endoplasmic Reticulum Membrane => Mitochondrial Inner Membrane
PE(18:4(6Z,9Z,12Z,15Z)/20:4(5Z,8Z,11Z,14Z)): Endoplasmic Reticulum Membrane <=> Mitochondrial Inner Membrane
PS(18:4(6Z,9Z,12Z,15Z)/20:4(8Z,11Z,14Z,17Z)): Endoplasmic Reticulum Membrane => Mitochondrial Inner Membrane
PE(18:4(6Z,9Z,12Z,15Z)/20:4(8Z,11Z,14Z,17Z)): Endoplasmic Reticulum Membrane <=> Mitochondrial Inner Membrane
PS(18:4(6Z,9Z,12Z,15Z)/20:5(5Z,8Z,11Z,14Z,17Z)): Endoplasmic Reticulum Membrane => Mitochondrial Inner Membrane; 1,2-Diacyl-sn-glycerol 3-phosphate: Mitochondrial Outer Membrane => Mitochondrial Inner Membrane (Diffusion)
PE(18:4(6Z,9Z,12Z,15Z)/20:5(5Z,8Z,11Z,14Z,17Z)): Endoplasmic Reticulum Membrane <=> Mitochondrial Inner Membrane
PS(18:4(6Z,9Z,12Z,15Z)/22:0): Endoplasmic Reticulum Membrane => Mitochondrial Inner Membrane
PE(18:4(6Z,9Z,12Z,15Z)/22:0): Endoplasmic Reticulum Membrane <=> Mitochondrial Inner Membrane
PS(18:4(6Z,9Z,12Z,15Z)/22:1(13Z)): Endoplasmic Reticulum Membrane => Mitochondrial Inner Membrane
PE(18:4(6Z,9Z,12Z,15Z)/22:1(13Z)): Endoplasmic Reticulum Membrane <=> Mitochondrial Inner Membrane
PS(18:4(6Z,9Z,12Z,15Z)/22:2(13Z,16Z)): Endoplasmic Reticulum Membrane => Mitochondrial Inner Membrane
PE(18:4(6Z,9Z,12Z,15Z)/22:2(13Z,16Z)): Endoplasmic Reticulum Membrane <=> Mitochondrial Inner Membrane
PS(18:4(6Z,9Z,12Z,15Z)/22:4(7Z,10Z,13Z,16Z)): Endoplasmic Reticulum Membrane => Mitochondrial Inner Membrane
PE(18:4(6Z,9Z,12Z,15Z)/22:4(7Z,10Z,13Z,16Z)): Endoplasmic Reticulum Membrane <=> Mitochondrial Inner Membrane
PS(18:4(6Z,9Z,12Z,15Z)/22:5(4Z,7Z,10Z,13Z,16Z)): Endoplasmic Reticulum Membrane => Mitochondrial Inner Membrane
PE(18:4(6Z,9Z,12Z,15Z)/22:5(4Z,7Z,10Z,13Z,16Z)): Endoplasmic Reticulum Membrane <=> Mitochondrial Inner Membrane
PS(18:4(6Z,9Z,12Z,15Z)/22:5(7Z,10Z,13Z,16Z,19Z)): Endoplasmic Reticulum Membrane => Mitochondrial Inner Membrane
PE(18:4(6Z,9Z,12Z,15Z)/22:5(7Z,10Z,13Z,16Z,19Z)): Endoplasmic Reticulum Membrane <=> Mitochondrial Inner Membrane
PS(18:4(6Z,9Z,12Z,15Z)/22:6(4Z,7Z,10Z,13Z,16Z,19Z)): Endoplasmic Reticulum Membrane => Mitochondrial Inner Membrane
PE(18:4(6Z,9Z,12Z,15Z)/22:6(4Z,7Z,10Z,13Z,16Z,19Z)): Endoplasmic Reticulum Membrane <=> Mitochondrial Inner Membrane
PS(18:4(6Z,9Z,12Z,15Z)/24:0): Endoplasmic Reticulum Membrane => Mitochondrial Inner Membrane
PE(18:4(6Z,9Z,12Z,15Z)/24:0): Endoplasmic Reticulum Membrane <=> Mitochondrial Inner Membrane
PS(18:4(6Z,9Z,12Z,15Z)/24:1(15Z)): Endoplasmic Reticulum Membrane => Mitochondrial Inner Membrane
PE(18:4(6Z,9Z,12Z,15Z)/24:1(15Z)): Endoplasmic Reticulum Membrane <=> Mitochondrial Inner Membrane
PS(20:0/20:0): Endoplasmic Reticulum Membrane => Mitochondrial Inner Membrane
PE(20:0/20:0): Endoplasmic Reticulum Membrane <=> Mitochondrial Inner Membrane
PS(20:0/20:1(11Z)): Endoplasmic Reticulum Membrane => Mitochondrial Inner Membrane
PE(20:0/20:1(11Z)): Endoplasmic Reticulum Membrane <=> Mitochondrial Inner Membrane
PS(20:0/20:2(11Z,14Z)): Endoplasmic Reticulum Membrane => Mitochondrial Inner Membrane
PE(20:0/20:2(11Z,14Z)): Endoplasmic Reticulum Membrane <=> Mitochondrial Inner Membrane
PS(20:0/20:3(5Z,8Z,11Z)): Endoplasmic Reticulum Membrane => Mitochondrial Inner Membrane
PE(20:0/20:3(5Z,8Z,11Z)): Endoplasmic Reticulum Membrane <=> Mitochondrial Inner Membrane
PS(20:0/20:3(8Z,11Z,14Z)): Endoplasmic Reticulum Membrane => Mitochondrial Inner Membrane
PE(20:0/20:3(8Z,11Z,14Z)): Endoplasmic Reticulum Membrane <=> Mitochondrial Inner Membrane
PS(20:0/20:4(5Z,8Z,11Z,14Z)): Endoplasmic Reticulum Membrane => Mitochondrial Inner Membrane
PE(20:0/20:4(5Z,8Z,11Z,14Z)): Endoplasmic Reticulum Membrane <=> Mitochondrial Inner Membrane
PS(20:0/20:4(8Z,11Z,14Z,17Z)): Endoplasmic Reticulum Membrane => Mitochondrial Inner Membrane; PA(16:0/16:0): Mitochondrial Outer Membrane => Mitochondrial Inner Membrane
PE(20:0/20:4(8Z,11Z,14Z,17Z)): Endoplasmic Reticulum Membrane <=> Mitochondrial Inner Membrane
PS(20:0/20:5(5Z,8Z,11Z,14Z,17Z)): Endoplasmic Reticulum Membrane => Mitochondrial Inner Membrane
PE(20:0/20:5(5Z,8Z,11Z,14Z,17Z)): Endoplasmic Reticulum Membrane <=> Mitochondrial Inner Membrane
PS(20:0/22:0): Endoplasmic Reticulum Membrane => Mitochondrial Inner Membrane
PE(20:0/22:0): Endoplasmic Reticulum Membrane <=> Mitochondrial Inner Membrane
PS(20:0/22:1(13Z)): Endoplasmic Reticulum Membrane => Mitochondrial Inner Membrane
PE(20:0/22:1(13Z)): Endoplasmic Reticulum Membrane <=> Mitochondrial Inner Membrane
PS(20:0/22:2(13Z,16Z)): Endoplasmic Reticulum Membrane => Mitochondrial Inner Membrane
PE(20:0/22:2(13Z,16Z)): Endoplasmic Reticulum Membrane <=> Mitochondrial Inner Membrane
PS(20:0/22:4(7Z,10Z,13Z,16Z)): Endoplasmic Reticulum Membrane => Mitochondrial Inner Membrane
PE(20:0/22:4(7Z,10Z,13Z,16Z)): Endoplasmic Reticulum Membrane <=> Mitochondrial Inner Membrane
PS(20:0/22:5(4Z,7Z,10Z,13Z,16Z)): Endoplasmic Reticulum Membrane => Mitochondrial Inner Membrane
PE(20:0/22:5(4Z,7Z,10Z,13Z,16Z)): Endoplasmic Reticulum Membrane <=> Mitochondrial Inner Membrane
PS(20:0/22:5(7Z,10Z,13Z,16Z,19Z)): Endoplasmic Reticulum Membrane => Mitochondrial Inner Membrane